Pathway figure: Association of dementia with immunoglobulin G N-glycans in a Chinese Han Population
Paper: Association of dementia with immunoglobulin G N-glycans in a Chinese Han Population. Xiaoyu Zhang, et al. NPJ Aging Mech Dis. 2021;7:3. PMC7862610, F6
Text mining of the figure suggests these Homo sapiens genes: TNF, CS, CRP

Caption: The genetic or environmental factors may influence the abnormal expression of glycosyltransferase and glycosidase in plasma cells or B cells. The decreasing sialylation and core fucosylation as well as increasing the bisecting GlcNAc contents within the Fc domain of IgG could activate its antibody-dependent cell mediated cytotoxicity (ADCC) by reducing inhibition to ligate Fcγ-RIIIa on natural killer (NK) cells, macrophage, and neutrophil which could release proinflammatory factors (such as IL-1β, IL-6, CRP, TNF-α, and IFN-γ). Decreased IgG Fc sialylation could reduce its complement-dependent cytotoxicity (CDC) activity via C1q binding, which could lead to increase activation of the lectin-initiated complement pathway. These changes of the IgG N-glycan may make them possible from anti-inflammatory to proinflammatory effects upon antigenic challenge. The central nervous system and peripheral immune system exchanged in bi-directional ways. Activated peripheral immune cells that can penetrate the blood brain barrier (BBB) may regulate cognitive impairment, which include inhibiting angiogenic, neurotrophic, and neuroprotective mechanisms. Consequently, distinct differences in IgG glycosylation pattern in MCI might play a cascading role in the progression of dementia. Besides, persistent inflammation related to atherosclerosis also might provide a possible explanation for the pathogenesis of cerebrovascular disease (such as hypertension in midlife and diabetes), which could increase risk of MCI and dementia. Arrows indicate a contributory effect.
